Curated chemical-gene interactions, Comparative Toxicogenomics Database
Organism: Bos taurus

Interactions in context:
- the compound inhibits the reaction [Simvastatin results in decreased phosphorylation of AKT1 protein] (PMID 22144680)
- the compound inhibits the reaction [Simvastatin results in decreased expression of EDN1 mRNA] (PMID 11009568)
- the compound inhibits the reaction [Simvastatin results in decreased phosphorylation of EIF4EBP1 protein] (PMID 22144680)
- the compound inhibits the reaction [Simvastatin results in decreased expression of GNAS protein] (PMID 22144680)
- the compound inhibits the reaction [platycodin D inhibits the reaction [Lipopolysaccharides results in increased expression of IL1B mRNA]] (PMID 28736281)
- the compound inhibits the reaction [platycodin D inhibits the reaction [Lipopolysaccharides results in increased expression of IL6 mRNA]] (PMID 28736281)
- the compound inhibits the reaction [Simvastatin results in decreased phosphorylation of MTOR protein] (PMID 22144680)
- the compound inhibits the reaction [platycodin D inhibits the reaction [Lipopolysaccharides results in increased phosphorylation of NFKBIA protein]] (PMID 28736281)
- the compound inhibits the reaction [GGTI 298 results in increased activity of RAC1 protein] (PMID 19332549)
- the compound inhibits the reaction [Simvastatin results in increased activity of RAC1 protein] (PMID 19332549)
- the compound inhibits the reaction [platycodin D inhibits the reaction [Lipopolysaccharides results in increased phosphorylation of RELA protein]] (PMID 28736281)
- the compound inhibits the reaction [Simvastatin results in increased phosphorylation of STK11 protein] (PMID 19332549)
- the compound inhibits the reaction [platycodin D inhibits the reaction [Lipopolysaccharides results in increased expression of TNF mRNA]] (PMID 28736281)
- the compound inhibits the reaction [Simvastatin results in decreased phosphorylation of VASP protein] (PMID 19332549)

Effects on cell and tissue processes:
- the compound inhibits the reaction [platycodin D inhibits the reaction [Lipopolysaccharides results in increased positive regulation of cytokine production involved in inflammatory response]], in Breast, Epithelial Cells (PMID 28736281)

Compound: geranylgeranyl pyrophosphate (MeSH C002963)
